Reaction: Salmochelin-S2-Fe-III (MNXM146230) [side 1] + H(+) (MNXM1) [side 1] + ADP (MNXM40333) [side 1] + phosphate (MNXM9) [side 1] = Salmochelin-S2-Fe-III (MNXM146230) [side 2] + ATP (MNXM3) [side 1] + H2O (WATER) [side 1]
Mass and charge balanced. Transport between compartments.

The same reaction in each source database:
- BiGG: ADP C10H12N5O10P2 [cytosol] + H+ [cytosol] + Phosphate [cytosol] + Salmochelin-S2-Fe-III [cytosol] = ATP C10H12N5O13P3 [cytosol] + H2O H2O [cytosol] + Salmochelin-S2-Fe-III [periplasm]

Names: Salmochelin s2 Fe III transport via ABC system periplasm

Source identifiers: BiGG SALCHS2FEabcpp
MetaNetX MNXR104247
